# SRC
Organism: Homo sapiens

Complexes listed under this subunit:
1. PGR, SRC [KEGG-MEDICUS]
2. SRC, CBLC [PDB; PDB:3vro]
3. SRC, PTPN21 [PDB; PDB:8gwh]
4. ITGB3, SRC x2 [PDB; PDB:4hxj]
5. SRC x2, PTPN1 x2 [PDB; PDB:3zmq, PDB:3zmp]
6. CAS-SRC-FAK complex: SRC, BCAR1, PTK2 [CORUM, Compleat; PMID 9148935]
7. CNK1-SRC-RAF1 complex: RAF1, SRC, CNKSR1 [CORUM, Compleat; PMID 15845549]
8. SRC-PRKCD-CDCP1 complex: SRC, PRKCD, CDCP1 [CORUM, Compleat; PMID 15851033]
9. Src-dynamin-synapsin complex: SRC, SYN1, DNM2, DNM1, SYN2 [Compleat; PMID 9539797]
10. TNFRSF11A-TRAF6-SRC complex: SRC, TRAF6, TNFRSF11A [CORUM, Compleat; PMID 10635328]
11. ITGA2b-ITGB3-CD47-SRC complex: ITGB3, ITGA2B, SRC, CD47 [CORUM, Compleat; PMID 9169439]
12. SRC x2 [PDB; PDB:1a08, PDB:1a1e, PDB:4mxz, PDB:4mxy, PDB:1yol, PDB:7ote, PDB:4mxx, PDB:1a1a]